Source: MetaCyc pathway diagram

Processes:
1. D-glucopyranose + ATP => H+ + ADP + D-glucopyranose 6-phosphate
   catalysed by: hK I [membrane]; hexokinase; fructokinase / hexokinase; Glk (inhibited by D-glucosamine, phosphoenolpyruvate); Glk (needs or is activated by Mn2+, Mg2+, Co2+); glucokinase (inhibited by β-D-glucose 6-phosphate, ADP); hexokinase-2 [mitochondrial outer membrane]; Glk (needs or is activated by Co2+, Mn2+) (inhibited by β-D-glucose 6-phosphate, ADP); glucokinase; GlcK; hexokinase [chloroplast stroma]; GLK; hexokinase-3 [membrane]
2. D-glucopyranose 6-phosphate <=> α-D-glucopyranose 1-phosphate
   catalysed by: PgmA (needs or is activated by Mg2+, α-glucose 1,6-bisphosphate); phosphoglucomutase-2 (inhibited by Li+); phosphoglucomutase; PGM 2; phosphoglucomutase (needs or is activated by his, 1H-imidazole, cys, α-glucose 1,6-bisphosphate, Mg2+) (inhibited by vanadate); PgcA; phosphoglucomutase-1; PGM 1 [cytoplasm]; StpPGM; PgmA (inhibited by β-D-fructose 2,6-bisphosphate); Pgm (needs or is activated by cys, α-glucose 1,6-bisphosphate, Mg2+) (inhibited by p-chloromercuribenzoate, Be2+, Mn2+, α-D-glucopyranose 1-phosphate, acetyl-CoA, Cu+, dTDP, α-glucose 1,6-bisphosphate, coenzyme A, Al3+, Fe2+, GTP); PgmA; AlgC; PGM 2 (needs or is activated by Mg2+)
3. H+ + α-D-glucopyranose 1-phosphate + GTP => diphosphate + GDP-α-D-glucose
   catalysed by: GDP-D-glucose pyrophosphorylase / GDP-D-mannose pyrophosphorylase (GDP-mannose pyrophosphorylase α subunit, GDP-mannose pyrophosphorylase β subunit) (needs or is activated by Mg2+); glucose-1-phosphate guanylyltransferase (inhibited by α-D-mannose 1-phosphate)

This is the pathway GDP-α-D-glucose biosynthesis

Identifier: PWY-5661
